Curated chemical-gene interactions, Comparative Toxicogenomics Database
Organism: Homo sapiens

Interactions in context:
- the compound affects the reaction [Epinephrine results in increased activity of ADRB1 protein] (PMID 30155694)
- the compound inhibits the reaction [Epinephrine results in increased activity of ADRB2 protein] (PMID 30155694)
- the compound analog inhibits the reaction [TGFB1 protein results in decreased expression of CDH1 protein] (PMID 32745479)
- the compound analog inhibits the reaction [TGFB1 protein results in increased expression of CDH2 protein] (PMID 32745479)
- the compound analog inhibits the reaction [TGFB1 protein promotes the reaction [SMAD3 protein binds to SMAD4 protein]] (PMID 32745479)
- the compound analog inhibits the reaction [TGFB1 protein results in increased expression of TGFBR1 protein] (PMID 32745479)
- the compound analog inhibits the reaction [TGFB1 protein results in increased expression of VIM protein] (PMID 32745479)

Effects on cell and tissue processes:
- the compound analog inhibits the reaction [TGFB1 protein results in increased positive regulation of cell-matrix adhesion], in A549 Cells (PMID 32745479)
- the compound analog inhibits the reaction [TGFB1 protein results in increased positive regulation of cell migration], in A549 Cells (PMID 32745479)
- the compound analog inhibits the reaction [[TGFB1 protein results in increased positive regulation of SMAD protein signal transduction] which results in increased positive regulation of DNA-binding transcription factor activity], in HEK293 Cells (PMID 32745479)
- the compound analog inhibits the reaction [TGFB1 protein results in increased positive regulation of epithelial to mesenchymal transition], in A549 Cells (PMID 32745479)
- the compound analog inhibits the reaction [TGFB1 protein results in increased positive regulation of protein localization to nucleus], in A549 Cells (PMID 32745479)
- the compound analog inhibits the reaction [[TGFB1 protein results in increased positive regulation of protein localization to nucleus] which affects the localization of SMAD3 protein], in A549 Cells (PMID 32745479)
- the compound analog inhibits the reaction [[TGFB1 protein results in increased positive regulation of protein localization to nucleus] which affects the localization of SMAD3 protein modified form], in A549 Cells (PMID 32745479)
- the compound analog inhibits the reaction [TGFB1 protein results in increased positive regulation of SMAD protein signal transduction], in HEK293 Cells (PMID 32745479)
- the compound analog inhibits the reaction [TGFB1 protein results in increased regulation of cell shape], in Mammary Glands, Human, Cell Line, Tumor (PMID 32745479)

Compound: epiberberine (MeSH C061432)
